Relations of Homo sapiens BHMT in KEGG, through Pathway Commons
These relations were computed from reaction records, so a cited paper may support only one of the underlying steps.

BHMT catalyses a step that follows the step catalysed by GGH; GLDC; GNMT; HNMT; INMT; KMT5B; METTL6; TPMT.
BHMT catalyses a step that precedes the step catalysed by GNMT; HNMT; INMT; KMT5B; MARS1 [PMID 8798461, 11714285, 18457970]; METTL6; TPMT.